Imam2013 - Metabolic network in Rhodobacter sphaeroides (iRsp1140) (BioModels MODEL1304240000): Carbon fixation in photosynthetic organisms
Organism: Cereibacter sphaeroides
5 reactions and 9 genes.

- ATP + D-Ribulose5-phosphate ⇌ ADP + D-Ribulose1,5-bisphosphate + H in the cytosol. phosphoribulokinase, encoded by RSP_1284 or RSP_3267.
- D-Ribulose1,5-bisphosphate + CO2 + H2O → 2 3-Phospho-D-glycerate + 2 H in the cytosol. ribulose bisophosphate carboxylase, encoded by (RSP_1282 and RSP_1281) or RSP_3271.
- D-Ribulose1,5-bisphosphate + Oxygen → 3-Phospho-D-glycerate + 2-Phosphoglycolate + 2 H in the cytosol. ribulose bisophosphate carboxylase, encoded by (RSP_1282 and RSP_1281) or RSP_3271.
- 2-Phosphoglycolate + H2O → Glycolate + Orthophosphate in the cytosol. phosphoglycolate phosphatase, encoded by RSP_1278 or RSP_0412 or RSP_2504.
- Sedoheptulose1,7-bisphosphate + H2O → Sedoheptulose7-phosphate + Orthophosphate in the cytosol. RXN0113, encoded by ?.

Genes: RSP_1282, RSP_1281, RSP_3271, RSP_1284, RSP_3267, RSP_1278, RSP_0412, RSP_2504, ?